Organism: Homo sapiens
General function: Involved in calcium-dependent cysteine-type endopeptidase inhibitor activity
Specific function: Specific inhibition of calpain (calcium-dependent cysteine protease). Plays a key role in postmortem tenderization of meat and have been proposed to be involved in muscle protein degradation in living tissue
Domains: Calpain_inhib (PF00748)

Associated metabolites
Calcium (PMID 17543955, 17570336)

Gene Ontology
Function: enzyme regulator activity; enzyme inhibitor activity; peptidase inhibitor activity; endopeptidase inhibitor activity; cysteine-type endopeptidase inhibitor activity; calcium-dependent cysteine-type endopeptidase inhibitor activity

References
PMID 15489334, PMID 19608861, PMID 18669648, PMID 15302935, PMID 17081983, PMID 19413330, PMID 17287340, PMID 15372022, PMID 2577276, PMID 11978196, PMID 1569094, PMID 2553724, PMID 2407243, PMID 7951045, PMID 7706496, PMID 1995645

Protein: Calpastatin (gene CAST, UniProt P20810, HMDBP07738, locus 5q15); also called Calpain inhibitor, Sperm BS-17 component